Vincamine
Homo sapiens, Comparative Toxicogenomics Database, MeSH D014749

Vincamine results in decreased activity of protein:
- KCNH2 (PMID 28551711)
